Organism: Listeria monocytogenes serovar 1/2a (strain ATCC BAA-679 / EGD-e)

Sub-pathway: CoA from (R)-pantothenate
Step 1 of 5: Pantothenate kinase, gene coaA (lmo0922), UniProt Q8Y8I0, EC 2.7.1.33
  (R)-pantothenate + ATP = (R)-4'-phosphopantothenate + ADP + H(+) [RHEA:16373]
  Location: Cytoplasm
Step 1 of 5: Type III pantothenate kinase, gene coaX (lmo0221), UniProt Q8YAC5, EC 2.7.1.33
  (R)-pantothenate + ATP = (R)-4'-phosphopantothenate + ADP + H(+) [RHEA:16373]
  Cofactors: NH4(+), K(+)
  Location: Cytoplasm
  Evidence for the pathway: by sequence model
Step 4 of 5: Phosphopantetheine adenylyltransferase, gene coaD (lmo2052), UniProt Q8Y5K7, EC 2.7.7.3
  (R)-4'-phosphopantetheine + ATP + H(+) = 3'-dephospho-CoA + diphosphate [RHEA:19801]
  Cofactors: Mg(2+)
  Location: Cytoplasm
  Evidence for the pathway: by sequence model
Step 5 of 5: Dephospho-CoA kinase, gene coaE (lmo1563), UniProt Q8Y6W8, EC 2.7.1.24
  3'-dephospho-CoA + ATP = ADP + CoA + H(+) [RHEA:18245]
  Location: Cytoplasm
  Evidence for the pathway: by sequence model

Pathway: coenzyme A biosynthesis (cofactor biosynthesis) in Listeria monocytogenes serovar 1/2a (strain ATCC BAA-679 / EGD-e).
